A biosynthetic gene cluster
Organism: Actinoplanes teichomyceticus (NCBI taxon 1867)
Biosynthetic class: NRPS, Type I (thioesterases tcp12 (Type I); release by hydrolysis)
Locus: AJ605139.1. Evidence linking the locus to the compound: Enzymatic assays
Annotation: completeness complete, quality questionable.

Genes, in cluster order
tei1 (CAE53333.1; 162 aa, - strand): hypothetical protein
tei2 (CAE53334.1; 176 aa, - strand): hypothetical protein
tei3 (CAE53335.1; 376 aa, + strand): putative RCC1 repeats protein
tei4 (CAE53336.1; 358 aa, - strand): putative glucanase
tei5 (CAE53337.1; 509 aa, + strand): putative membrane zinc protease
tei6 (CAE53338.1; 111 aa, - strand): putative mannose-6-phosphate isomerase
tei7 (CAE53339.1; 321 aa, - strand): putative AraC-family transcription regulator. predicted role: regulatory
tei8 (CAE53340.1; 250 aa, - strand): putative TetR-family transcitpional regulator. predicted role: regulatory
tei9 (CAE53341.1; 244 aa, + strand): putative short chain dehydrogenase. predicted role: biosynthetic, additional; domain order PKS_KR
tcp1 (CAE53342.1; 447 aa, + strand): murF-like protein
tcp2 (CAE53343.1; 405 aa, + strand): VanH protein. predicted role: biosynthetic, additional; domains 2-Hacid_dh_C
tcp3 (CAE53344.1; 345 aa, + strand): VanA protein. predicted role: biosynthetic, additional; domains Dala_Dala_lig_N, ATP-grasp_3, Dala_Dala_lig_C, ATP-grasp
tcp4 (CAE53345.1; 202 aa, + strand): VanX protein. predicted role: resistance
tcp5 (CAE53346.1; 179 aa, - strand): hypothetical protein
tcp6 (CAE53347.1; 363 aa, - strand): transmamebrane sensor kinase. predicted role: regulatory
tcp7 (CAE53348.1; 226 aa, - strand): response regulator. predicted role: regulatory
tcp8 (CAE53349.1; 393 aa, + strand): GtfA protein. predicted role: biosynthetic, additional; domains Glyco_transf_28, Glyco_tran_28_C
tcp9 (CAE53350.1; 2076 aa, + strand): non-ribosomal peptide synthetase. predicted role: biosynthetic; domain order AMP-binding - PCP - Cglyc - AMP-binding - PCP - Epimerization - TIGR01720
tcp10 (CAE53351.1; 1061 aa, + strand): non-ribosomal peptide synthetase. predicted role: biosynthetic; domain order Cglyc - AMP-binding - PCP
tcp11 (CAE53352.1; 4067 aa, + strand): non-ribosomal peptide synthetase. predicted role: biosynthetic; domain order NRPS-COM_Nterm - Cglyc - AMP-binding - PCP - Epimerization - TIGR01720 - Cglyc - AMP-binding - PCP - Epimerization - TIGR01720 - Cglyc - AMP-binding - PCP
tcp12 (CAE53353.1; 1865 aa, + strand): non-ribosomal peptide synthetase. predicted role: biosynthetic; domain order NRPS-COM_Nterm - Cglyc - AMP-binding - PCP - X - Thioesterase
tcp13 (CAE53354.1; 69 aa, + strand): MbtH-like short polypeptide. predicted role: biosynthetic, additional
tcp14 (CAE53355.1; 273 aa, + strand): hypothetical protein. predicted role: biosynthetic, additional; domains PIG-L
tcp15 (CAE53356.1; 593 aa, + strand): putative mannosyltransferase
tcp16 (CAE53357.1; 648 aa, + strand): ABC transporter. predicted role: transport
tcp17 (CAE53358.1; 69 aa, + strand): MbtH-like short polypeptide. predicted role: biosynthetic, additional
tcp18 (CAE53359.1; 391 aa, + strand): OxyA protein. predicted role: biosynthetic, additional; domains p450
tcp19 (CAE53360.1; 384 aa, + strand): Oxy protein. predicted role: biosynthetic, additional; domains p450
tcp20 (CAE53361.1; 398 aa, + strand): OxyB protein. predicted role: biosynthetic, additional; domains p450
tcp21 (CAE53362.1; 506 aa, + strand): halogenase. predicted role: biosynthetic, additional; domains Trp_halogenase
tcp22 (CAE53363.1; 392 aa, + strand): OxyC protein. predicted role: biosynthetic, additional; domains p450
tcp23 (CAE53364.1; 408 aa, + strand): GtfB protein. predicted role: biosynthetic, additional; domains Glyco_transf_28
tcp24 (CAE53365.1; 323 aa, + strand): hypothetical protein
tcp25 (CAE53366.1; 530 aa, + strand): putative non-haem hydroxylase
tcp26 (CAE53367.1; 598 aa, + strand): acyl-CoA ligase. predicted role: biosynthetic, additional; domain order CAL_domain
tcp27 (CAE53368.1; 351 aa, + strand): phospho-2-dehydro-3-deoxyheptonate aldolase, AroA type
tcp28 (CAE53369.1; 329 aa, + strand): transcriptional regulator, StrR family
tcp29 (CAE53370.1; 792 aa, + strand): transcriptional regulator, LuxR family. predicted role: regulatory
tcp30 (CAE53371.1; 373 aa, + strand): DpgA protein. predicted role: biosynthetic; domains Chal_sti_synt_N, Chal_sti_synt_C
tcp31 (CAE53372.1; 221 aa, + strand): DpgB protein. domain order ECH
tcp32 (CAE53373.1; 433 aa, + strand): DpgC protein. predicted role: biosynthetic, additional; domain order ECH
tcp33 (CAE53374.1; 268 aa, + strand): DpgD protein. predicted role: biosynthetic, additional; domain order ECH
tcp34 (CAE53375.1; 453 aa, + strand): membrane ion antiporter. predicted role: transport
tcp35 (CAE53376.1; 198 aa, + strand): putative GTP cyclohydrolase
tcp36 (CAE53377.1; 365 aa, + strand): HpgT aminotransferase. predicted role: biosynthetic, additional; domain order Aminotran_1_2
tcp37 (CAE53378.1; 351 aa, + strand): HmaS protein
tcp38 (CAE53379.1; 364 aa, + strand): Hmo protein
tcp39 (CAE53380.1; 250 aa, + strand): thioesterase. predicted role: biosynthetic, additional; domain order Thioesterase
tei10 (CAE53381.1; 538 aa, + strand): transcriptional regulator, AfsR type. predicted role: regulatory
tei11 (CAE53382.1; 170 aa, + strand): hypothetical protein
tei12 (CAE53383.1; 297 aa, - strand): putative transposase, IS1650 family. predicted role: other
tei13 (CAE53384.1; 313 aa, - strand): hypothetical protein
tei14 (CAE53385.1; 151 aa, + strand): putative transcriptional regulator, MerR family. predicted role: regulatory

Assembly line
Module 1 on tcp9 (NRPS type1): adenylation selecting 4-hydroxyphenylglycine [Sequence-based prediction] - epimerase
Module 2 on tcp9 (NRPS type1): condensation - adenylation selecting tyrosine [Sequence-based prediction] - epimerase
Module 3 on tcp10 (NRPS type1): condensation - adenylation selecting 3,5-dihydroxyphenylglycine [Sequence-based prediction]
Module 4 on tcp11 (NRPS type1): condensation - adenylation selecting 4-hydroxyphenylglycine [Sequence-based prediction] - epimerase
Module 5 on tcp11 (NRPS type1): condensation - adenylation selecting 4-hydroxyphenylglycine [Sequence-based prediction] - epimerase
Module 6 on tcp11 (NRPS type1): condensation - adenylation selecting tyrosine [Sequence-based prediction]
Module 7 on tcp12 (NRPS type1): condensation - adenylation selecting 3,5-dihydroxyphenylglycine [Sequence-based prediction]

References: PMID 14702401, PMID 15113000, PMID 16007453, PMID 17009278, PMID 17044690, PMID 25358800, doi:10.1016/0195-6701(86)90011-3, doi:10.1021/ja00329a043, doi:10.7164/antibiotics.37.1204

This cluster makes Teicoplanin A2-1, Teicoplanin A2-2, Teicoplanin A2-3, Teicoplanin A2-4 and 1 more (MIBiG BGC0000440).

Compounds
Teicoplanin A2-1: C88H95Cl2N9O33, 1875.5409 Da; moieties hydroxyphenylglycine, N-acylglucosamine, mannose, dihydroxyphenylglycine, N-acetylglucosamine, beta-hydroxytyrosine; SMILES CCCCC/C=C\CCC(=O)N[C@@H]1[C@H]([C@@H]([C@H](O[C@H]1OC2=C3C=C4C=C2OC5=C(C=C(C=C5)[C@H]([C@H]6C(=O)N[C@@H](C7=CC(=CC(=C7C8=C(C=CC(=C8)[C@H](C(=O)N6)NC(=O)[C@@H]4NC(=O)[C@@H]9C1=CC(=CC(=C1)O)OC1=C(C=CC(=C1)[C@H](C(=O)N[C@H](CC1=CC(=C(O3)C=C1)Cl)C(=O)N9)N)O)O)O[C@@H]1[C@H]([C@H]([C@@H]([C@H](O1)CO)O)O)O)O)C(=O)O)O[C@H]1[C@@H]([C@H]([C@@H]([C@H](O1)CO)O)O)NC(=O)C)Cl)CO)O)O; structure evidence: NMR [doi:10.1016/0195-6701(86)90011-3, doi:10.1021/ja00329a043, doi:10.7164/antibiotics.37.1204]; database ids npatlas:NPA013039
Teicoplanin A2-2: C88H97Cl2N9O33, 1877.5566 Da; moieties hydroxyphenylglycine, N-acylglucosamine, mannose, dihydroxyphenylglycine, N-acetylglucosamine, beta-hydroxytyrosine; SMILES CC(C)CCCCCCC(=O)N[C@@H]1[C@H]([C@@H]([C@H](O[C@H]1OC2=C3C=C4C=C2OC5=C(C=C(C=C5)[C@H]([C@H]6C(=O)N[C@@H](C7=CC(=CC(=C7C8=C(C=CC(=C8)[C@H](C(=O)N6)NC(=O)[C@@H]4NC(=O)[C@@H]9C1=CC(=CC(=C1)O)OC1=C(C=CC(=C1)[C@H](C(=O)N[C@H](CC1=CC(=C(O3)C=C1)Cl)C(=O)N9)N)O)O)O[C@@H]1[C@H]([C@H]([C@@H]([C@H](O1)CO)O)O)O)O)C(=O)O)O[C@H]1[C@@H]([C@H]([C@@H]([C@H](O1)CO)O)O)NC(=O)C)Cl)CO)O)O; structure evidence: NMR [doi:10.1016/0195-6701(86)90011-3, doi:10.1021/ja00329a043, doi:10.7164/antibiotics.37.1204]; database ids npatlas:NPA003670
Teicoplanin A2-3: C88H97Cl2N9O33, 1877.5566 Da; moieties hydroxyphenylglycine, N-acylglucosamine, mannose, dihydroxyphenylglycine, N-acetylglucosamine, beta-hydroxytyrosine; SMILES CCCCCCCCCC(=O)N[C@@H]1[C@H]([C@@H]([C@H](O[C@H]1OC2=C3C=C4C=C2OC5=C(C=C(C=C5)[C@H]([C@H]6C(=O)N[C@@H](C7=CC(=CC(=C7C8=C(C=CC(=C8)[C@H](C(=O)N6)NC(=O)[C@@H]4NC(=O)[C@@H]9C1=CC(=CC(=C1)O)OC1=C(C=CC(=C1)[C@H](C(=O)N[C@H](CC1=CC(=C(O3)C=C1)Cl)C(=O)N9)N)O)O)O[C@@H]1[C@H]([C@H]([C@@H]([C@H](O1)CO)O)O)O)O)C(=O)O)O[C@H]1[C@@H]([C@H]([C@@H]([C@H](O1)CO)O)O)NC(=O)C)Cl)CO)O)O; structure evidence: NMR [doi:10.1016/0195-6701(86)90011-3, doi:10.1021/ja00329a043, doi:10.7164/antibiotics.37.1204]; database ids npatlas:NPA020142
Teicoplanin A2-4: C89H99Cl2N9O33, 1891.5722 Da; moieties hydroxyphenylglycine, N-acylglucosamine, mannose, dihydroxyphenylglycine, N-acetylglucosamine, beta-hydroxytyrosine; SMILES CCC(C)CCCCCCC(=O)N[C@@H]1[C@H]([C@@H]([C@H](O[C@H]1OC2=C3C=C4C=C2OC5=C(C=C(C=C5)[C@H]([C@H]6C(=O)N[C@@H](C7=CC(=CC(=C7C8=C(C=CC(=C8)[C@H](C(=O)N6)NC(=O)[C@@H]4NC(=O)[C@@H]9C1=CC(=CC(=C1)O)OC1=C(C=CC(=C1)[C@H](C(=O)N[C@H](CC1=CC(=C(O3)C=C1)Cl)C(=O)N9)N)O)O)O[C@@H]1[C@H]([C@H]([C@@H]([C@H](O1)CO)O)O)O)O)C(=O)O)O[C@H]1[C@@H]([C@H]([C@@H]([C@H](O1)CO)O)O)NC(=O)C)Cl)CO)O)O; structure evidence: NMR [doi:10.1016/0195-6701(86)90011-3, doi:10.1021/ja00329a043, doi:10.7164/antibiotics.37.1204]; database ids npatlas:NPA019029
Teicoplanin A2-5: C89H99Cl2N9O33, 1891.5722 Da; moieties hydroxyphenylglycine, N-acylglucosamine, mannose, dihydroxyphenylglycine, N-acetylglucosamine, beta-hydroxytyrosine; SMILES CC(C)CCCCCCCC(=O)N[C@@H]1[C@H]([C@@H]([C@H](O[C@H]1OC2=C3C=C4C=C2OC5=C(C=C(C=C5)[C@H]([C@H]6C(=O)N[C@H](C7=CC(=CC(=C7C8=C(C=CC(=C8)[C@H](C(=O)N6)NC(=O)[C@@H]4NC(=O)[C@@H]9C1=CC(=CC(=C1)O)OC1=C(C=CC(=C1)[C@@H](C(=O)N[C@H](CC1=CC(=C(O3)C=C1)Cl)C(=O)N9)N)O)O)O[C@@H]1[C@H]([C@H]([C@@H]([C@H](O1)CO)O)O)O)O)C(=O)O)O[C@H]1[C@@H]([C@H]([C@@H]([C@H](O1)CO)O)O)NC(=O)C)Cl)CO)O)O; structure evidence: NMR [doi:10.1016/0195-6701(86)90011-3, doi:10.1021/ja00329a043, doi:10.7164/antibiotics.37.1204]; database ids npatlas:NPA020143